GCFC2: pathway-derived functional interactions
Reactome functional interaction network. Organism: Homo sapiens.

- GCFC2 is acted on by [catalysis, same complex, shared input] AQR, BCAS2, BUD31, CDC40, CDC5L, CHERP, CRNKL1, CTNNBL1, CWC15, DDX46, DHX15, EFTUD2, HSPA8, ISY1, PHF5A, PLRG1, PPIE, PPIL1, PQBP1, PRCC, PRPF19, PRPF8, PUF60, RBM17, RBM22, SMNDC1, SNRNP200, SNRNP40, SNRPA1, SNRPB, SNRPB2, SNRPD1, SNRPD2, SNRPD3, SNRPE, SNRPF, SNRPG, SNRPN, SNW1, SYF2, U2SURP, WBP11, XAB2, ZNF830.
- GCFC2 is acted on by [catalysis, shared input] ACIN1, ALYREF, C9ORF78, CACTIN, CASC3, CCDC12, CWC22, DDX41, DDX5, DHX8, EIF4A3, FAM32A, FAM50A, FUS, GTF2F1, GTF2F2, HNRNPA1, HNRNPA2B1, HNRNPA3, HNRNPC, HNRNPD, HNRNPF, HNRNPH1, HNRNPH2, HNRNPK, HNRNPL, HNRNPM, HNRNPR, HNRNPU, LENG1, MAGOH, MAGOHB, NCBP1, NCBP2, NKAP, PCBP1, PCBP2, PNN, POLR2A, POLR2B, POLR2C, POLR2D, POLR2E, POLR2F, POLR2G, POLR2H, POLR2I, POLR2J, POLR2K, POLR2L, PPIG, PPIL3, PPWD1, PRKRIP1, PTBP1, RBM10, RBM8A, RBMX, RNPS1, SAP18, SDE2, SLU7, SRRM1, SRRM2, SRRT, SRSF1, SRSF10, SRSF11, SRSF12, SRSF2, SRSF3, SRSF4, SRSF5, SRSF6, SRSF7, SRSF8, SRSF9, STEEP1, TRA2B, UPF3B, YBX1.
- GCFC2 is functionally linked, without direction, to [same complex, shared input] CWF19L2, TFIP11.